Pathway figure: Signaling pathways regulating GSC self-renewal and differentiation at niches in Drosophila male and female gonads
Paper: Epigenetic Regulation of Drosophila Germline Stem Cell Maintenance and Differentiation. Velinda Vidaurre, et al. Dev Biol. ;473:105-118. PMC7992187, F2
Text mining of the figure suggests these Drosophila melanogaster genes: gbb, dpp, arm, Gsc, chinmo, On, Socs36E, Off, bam, CAP, dally, cb, Dad, bgcn, brat

Caption: (A) In the Drosophila testis, Hub cells secrete the ligand Unpaired (Upd), which activates Janus Kinase and Signal Transducer and Activator of Transcription (JAK-STAT) signaling in the GSCs and CySCs. In the CySCs, JAK-STAT activation is sufficient for stem cell self-renewal, while the GSCs are maintained by signaling from both the hub cells and CySCs. Activated pStat92E in the CySCs activates expression of zn finger homeodomain 1 (zfh1) and chronologically inappropriate morphogenesis (chinmo), which are important for CySC self-renewal and identity. Activation of Zfh1 turns on expression of the BMP ligands glass bottom boat (gbb) and decapentaplegic (dpp) in the CySCs, which activate BMP signaling in the GSCs, important for GSC self-renewal and maintenance. Activation of BMP signaling in the GSCs by the hub cells and CySCs also inhibits expression of bag of marbles (bam) to prevent differentiation. Activation of pStat92E in the GSCs promotes GSC adhesion to the hub. Activation of pStat92E in the CySCs also activates expression of suppressor of cytokine signaling at 36E (socs36E), a negative regulator of the JAK-STAT pathway. In addition, EGF from the GSCs to the CySCs regulates their abilities to encapsulate germ cells and GSC divisions. (B) In the Drosophila ovary, JAK-STAT acts in the cap cells to activate BMP ligand, dpp. Dpp/Gbb activates BMP signaling in the GSCs, resulting in phosphorylation of Mothers against dpp (pMad) and activated transcription of dads against dpp (dad). pMad and its partner Medea translocate to nucleus and repress transcription of bam, inhibiting GSC differentiation (). This repression is relieved once the GSC daughter cell leaves the niche. Brain tumor (Brat) reduces BMP responsiveness in the CB. EGF from the CB activates EGF signaling in the neighboring escort cells, where it represses the transcription of dally (). This ensures that BMP ligands Dpp/Gbb are restricted to the cap cells and BMP activation only occurs in the GSCs. Adapted from .
